Regulon: Zur regulon
Species: Cyanothece sp. ATCC 51142
Database: RegPrecise 3
Biological process: Zinc homeostasis
Effector: Zinc ion, (Zn2+)
Regulator family: FUR
Regulator locus tag: cce_2881, cce_4859
Regulog: Zur - Cyanobacteria
Regulator type: Transcription factor
Regulation mode: repressor
Size: 27 genes in 17 operons
Method: comparative genomics reconstruction; positions are relative to the first gene's start codon

Regulated operons:
- cce_1484. Site: ACTAGAATGATTATCATTATCAT at -40 (score 6.7). Genes: cce_1484: Predicted Mn/Zn chelate ABC transporter, substrate-binding protein.
- cce_1485-cce_1486. Site: ATGATAATGATAATCATTCTAGT at -31 (score 6.7). Genes: cce_1485: Predicted Mn/Zn chelate ABC transporter, ATP-binding protein; cce_1486: Predicted Mn/Zn chelate ABC transporter, permease protein.
- hisI2. Site: ATGATAATGATTATCAAAATTGA at -37 (score 5.4). Genes: hisI2 (cce_4845): Phosphoribosyl-AMP cyclohydrolase (EC 3.5.4.19).
- thrS2. Site: ATGATAATGATTATTATTACAAT at 28 (score 6.3). Genes: thrS2 (cce_4835): Threonyl-tRNA synthetase (EC 6.1.1.3).
- thrS2. Sites: TTGATAATGATTATCATTTTTAT at 81 (score 6.7); ATAATAATGATTATCATTTTTAT at 127 (score 6.9). Genes: thrS2 (cce_1495): Threonyl-tRNA synthetase (EC 6.1.1.3).
- yciC. Sites: ATTGTAATAATAATCATTATCAT at -80 (score 6.3); CGTAAATTGATAATCATTATCAA at -52 (score 5.3). Genes: yciC (cce_4834): Putative zinc chaperone, COG0523 family.
- yciC. Site: TTAAGAACGATTATCGTTATAGT at -46 (score 5.6). Genes: yciC (cce_4833): Putative zinc chaperone, COG0523 family.
- folE2-yciC. Site: TTGAGAACGATTATCATTTTATC at -43 (score 5.4). Genes: folE2 (cce_1501): GTP cyclohydrolase I (EC 3.5.4.16); yciC (cce_1500): Putative zinc chaperone, COG0523 family.
- hemB2. Sites: ATAATAATGATTATCATTATTAT at -78 (score 7.1); ATAATAATGATTATCGTTTCTAA at -32 (score 5.9). Genes: hemB2 (cce_1489): Porphobilinogen synthase (EC 4.2.1.24).
- hemB2. Sites: TAAATAATAATAATCATTCTCGT at -72 (score 6); ATAATAATGATTATCATTTTGAT at -46 (score 6.6). Genes: hemB2 (cce_4852): Porphobilinogen synthase (EC 4.2.1.24).
- PF07992. Sites: ATTAAAATGATAACCATTATTAT at -62 (score 6.4); ATGAGAATGATTATCGTTAATTT at -36 (score 6.1). Genes: PF07992 (cce_4863): Predicted FAD-dependent oxidoreductase, PF07992 family.
- yciC2-COG2319. Sites: TTGAGAATGATTATTATTCTTAA at -77 (score 6.1); ATGAAAATGATTATCATTTTAGA at -38 (score 6.2). Genes: yciC2 (cce_1488): Putative zinc chaperone, COG0523 family; COG2319 (cce_1487): WD-40 repeat-containing protein, COG2319 family.
- yciC2-COG2319. Site: ATGAGATCAATTATCATTATCAT at -50 (score 5.8). Genes: yciC2 (cce_4857): Putative zinc chaperone, COG0523 family; COG2319 (cce_4858): WD-40 repeat-containing protein, COG2319 family.
- znuA-znuB-znuC. Sites: AAATTAACGATAATCATTCTCAT at -72 (score 6.1); ATAATAATGGTTATCATTTTAAT at -46 (score 6.4). Genes: znuA (cce_4862): Zinc ABC transporter, substrate-binding protein; znuB (cce_4861): Zinc ABC transporter, ATP-binding protein; znuC (cce_4860): Zinc ABC transporter, permease protein.
- znuA-znuB-znuC. Site: TTAATAGTGATAATGATTCTTAT at -79 (score 5.6). Genes: znuA (cce_2961): Zinc ABC transporter, substrate-binding protein; znuB (cce_2962): Zinc ABC transporter, ATP-binding protein; znuC (cce_2963): Zinc ABC transporter, permease protein.
- zur. Site: ATAATAATGATTATTATTCTACA at -120 (score 6). Genes: zur (cce_4859): Zinc uptake transcription regulator, Fur family.
- alr1197-alr1198-alr1199. Site: CTAACAATGATTACTGTAATTAT at -6 (score 4.7). Genes: alr1197 (cce_1494): Putative metallochaperone, similar to COG0523 family; alr1198 (cce_1493): Metallophosphoesterase, COG0622 family; alr1199 (cce_1492): Metal-dependent phosphatase.
